Thiamine metabolism

ModelSEED model template for Gram-positive bacteria, version 7. Each reaction is followed by the functional roles that bring it into a model.

ATP + H+ + 4-Amino-5-phosphomethyl-2-methylpyrimidine => ADP + 4-Amino-2-methyl-5-diphosphomethylpyrimidine (rxn03108; conditional)
  requires: Hydroxymethylpyrimidine phosphate kinase ThiD (EC 2.7.4.7) OR phosphomethylpyrimidine kinase (EC 2.7.4.7)
ATP + Toxopyrimidine => ADP + H+ + 4-Amino-5-phosphomethyl-2-methylpyrimidine (rxn02484; conditional)
  requires: Hydroxymethylpyrimidine phosphate kinase ThiD (EC 2.7.4.7) OR hydroxymethylpyrimidine kinase (EC 2.7.1.49)
L-Cysteine + C15811 <=> L-Alanine + C15812 (rxn07292; conditional)
Glycine => 3 H+ + Iminoglycine (rxn07295; conditional)
  requires: Glycine oxidase ThiO (EC 1.4.3.19)
2-[(2R,5Z)-2-Carboxy-4-methylthiazol-5(2H)-ylidene]ethyl phosphate => 2-(2-Carboxy-4-methylthiazol-5-yl)ethyl phosphate (rxn16823; conditional)
  requires: Thiazole tautomerase TenI (EC 5.3.99.10)
H+ + 4-Amino-2-methyl-5-diphosphomethylpyrimidine + 2-(2-Carboxy-4-methylthiazol-5-yl)ethyl phosphate => CO2 + PPi + Thiamine phosphate (rxn23042; conditional)
  requires: Thiamin-phosphate synthase ThiN (EC 2.5.1.3) OR Thiamin-phosphate pyrophosphorylase (EC 2.5.1.3) OR thiamine-phosphate pyrophosphorylase, putative
ATP + H+ + Thiamine phosphate => ADP + TPP (rxn00438; conditional)
  requires: Thiamine-monophosphate kinase (EC 2.7.4.16)
H2O + TPP => Phosphate + 2 H+ + Thiamine phosphate (rxn00436; conditional)
ATP + Thiamin => ADP + H+ + Thiamine phosphate (rxn01538; conditional)
  requires: Thiamine kinase (EC 2.7.1.89)
O2 + Thiamin => H2O2 + Thiamine aldehyde (rxn00026; conditional)
H2O + O2 + Thiamine aldehyde => H2O2 + H+ + Thiamin acetic acid (rxn00052; conditional)
S-Adenosyl-L-methionine + AIR => Formate + L-Methionine + 2 H+ + CO + 4-Amino-5-phosphomethyl-2-methylpyrimidine + 5'-Deoxyadenosine (rxn20643; conditional)
  requires: Hydroxymethylpyrimidine phosphate synthase ThiC (EC 4.1.99.17) AND Phosphomethylpyrimidine synthase ThiC (EC 4.1.99.17)
O2 + Glycine => H2O2 + Iminoglycine + H+ (rxn23045; conditional)
  requires: Glycine oxidase ThiO (EC 1.4.3.19)
ATP + TPP => ADP + Thiamin triphosphate (rxn00437; conditional)
H2O + Thiamin triphosphate => Phosphate + TPP + H+ (rxn00439; conditional)
ATP + Thiamin => AMP + TPP + H+ (rxn00440; conditional)
  requires: Thiamin pyrophosphokinase (EC 2.7.6.2) OR thiamine diphosphokinase (EC 2.7.6.2)
H2O + Thiamin => H+ + Toxopyrimidine + 4-Methyl-5--2-hydroxyethyl-thiazole (rxn01537; conditional)
  requires: Thiaminase II (EC 3.5.99.2) involved in salvage of thiamin pyrimidine moiety OR Thiaminase II (EC 3.5.99.2) involved in salvage of thiamin pyrimidine moiety, TenA subgroup with Cys in active site OR Thiaminase II (EC 3.5.99.2) involved in salvage of thiamin pyrimidine moiety, TenA subgroup with conserved Glu in active site
ATP + 4-Methyl-5--2-hydroxyethyl-thiazole => ADP + H+ + 4-Methyl-5--2-phosphoethyl-thiazole (rxn03075; conditional)
  requires: Hydroxyethylthiazole kinase (EC 2.7.1.50)
4-Methyl-5--2-phosphoethyl-thiazole + 4-Amino-2-methyl-5-diphosphomethylpyrimidine => PPi + Thiamine phosphate (rxn02305; conditional)
  requires: Thiamin-phosphate pyrophosphorylase (EC 2.5.1.3) OR (thiamine-phosphate diphosphorylase (EC 2.5.1.3) AND thiamine-phosphate pyrophosphorylase, putative)
H2O + Thiamine phosphate => Phosphate + Thiamin (rxn01539; conditional)
Thiamin + Pyridine <=> Heteropyrithiamine + 4-Methyl-5--2-hydroxyethyl-thiazole (rxn02055; conditional)